Zinc finger homeobox protein 3 (gene ZFHX3, UniProt Q15911, HMDBP14498); also called AT motif-binding factor 1, AT-binding transcription factor 1, Alpha-fetoprotein enhancer-binding protein, Zinc finger homeodomain protein 3, ZFH-3

Organism: Homo sapiens
Specific function: Transcriptional regulator which can act as an activator or a repressor. Inhibits the enhancer element of the AFP gene by binding to its AT-rich core sequence. In concert with SMAD-dependent TGF-beta signaling can repress the transcription of AFP via its interaction with SMAD2/3 (PubMed:25105025). Regulates the circadian locomotor rhythms via transcriptional activation of neuropeptidergic genes which are essential for intercellular synchrony and rhythm amplitude in the suprachiasmatic nucleus (SCN) of the brain (By similarity). Regulator of myoblasts differentiation through the binding to the AT-rich sequence of MYF6 promoter and promoter repression (PubMed:11312261). Down-regulates the MUC5AC promoter in gastric cancer (PubMed:17330845). In association with RUNX3, upregulates CDKN1A promoter activity following TGF-beta stimulation (PubMed:20599712). Inhibits estrogen receptor (ESR1) function by selectively competing with coactivator NCOA3 for binding to ESR1 in ESR1-positive breast cancer cells (PubMed:20720010).
Domains: zf-C2H2 (PF00096), Homeobox (PF00046)

Pathways
Signaling pathways regulating pluripotency of stem cells (map04550)

Associated metabolites
TGF-beta

Gene Ontology
Biological process: regulation of transcription, DNA-dependent; muscle organ development; brain development; positive regulation of transcription, DNA-dependent; negative regulation of transcription from RNA polymerase II promoter; cell cycle arrest; regulation of transcription from RNA polymerase II promoter; positive regulation of transcription from RNA polymerase II promoter; circadian regulation of gene expression; regulation of neuron differentiation; positive regulation of myoblast differentiation; positive regulation of cell adhesion; negative regulation of myoblast differentiation; response to transforming growth factor beta; regulation of locomotor rhythm
Cellular component: cytoplasm; nucleus; nucleoplasm; chromatin; nuclear body; transcription factor complex
Molecular function: zinc ion binding; sequence-specific DNA binding transcription factor activity; enzyme binding; RNA polymerase II core promoter proximal region sequence-specific DNA binding; DNA-binding transcription factor activity, RNA polymerase II-specific; transcription regulatory region sequence-specific DNA binding; DNA-binding transcription repressor activity, RNA polymerase II-specific

References
PMID 14702039, PMID 18669648, PMID 17081983, PMID 19413330, PMID 17525332, PMID 15616553, PMID 10493829, PMID 20068231, PMID 23186163, PMID 24275569, PMID 28112733, PMID 25105025, PMID 20599712, PMID 7592926, PMID 1719379, PMID 11312261, PMID 14715251, PMID 17330845, PMID 19597491, PMID 19597492, PMID 20720010, PMID 22452784, PMID 23145062, PMID 24651376